UMP biosynthesis via de novo pathway in Chloroflexus aggregans (strain MD-66 / DSM 9485)

Class: Pyrimidine metabolism

Sub-pathway: (S)-dihydroorotate from bicarbonate
Step 2 of 3: Aspartate carbamoyltransferase catalytic subunit, gene pyrB (Cagg_3361), UniProt B8G8T0, EC 2.1.3.2
  carbamoyl phosphate + L-aspartate = N-carbamoyl-L-aspartate + phosphate + H(+) [RHEA:20013]
  Function: Catalyzes the condensation of carbamoyl phosphate and aspartate to form carbamoyl aspartate and inorganic phosphate, the committed step in the de novo pyrimidine nucleotide biosynthesis pathway.
  Evidence for the pathway: by sequence model
